Mucic acid (cpd01246) in ModelSEED biochemistry

formula C6H8O8, charge -2, mass 208.0

BiGG galct__D

Formed in:
- 2 H+ [outside] + Mucic acid [outside] <=> 2 H+ [inside] + Mucic acid [inside] (rxn12599)
Consumed in:
- Feruloyl-CoA + Mucic acid <=> CoA + O-Feruloylgalactarate (rxn02646, EC 2.3.1.130)